MNXR182089: phosphatidylglycerol phosphatase

Reaction: 3 H(+) (MNXM1) + 1,2-dihexadecanoyl-sn-glycero-3-phospho-(1'-sn-glycerol) (MNXM734042) + phosphate (MNXM9) = 1,2-dihexadecanoyl-sn-glycero-3-phospho-(1'-sn-glycerol-3'-phosphate) (MNXM734045) + H2O (WATER)
Mass and charge balanced.
Compounds:
- H(+) (MNXM1; mnx:PROTON), H, charge 1, SMILES [H+]
- 1,2-dihexadecanoyl-sn-glycero-3-phospho-(1'-sn-glycerol) (MNXM734042; chebi:72829), C38H74O10P, charge -1, SMILES CCCCCCCCCCCCCCCC(=O)OC[C@H](COP(=O)([O-])OC[C@@H](O)CO)OC(=O)CCCCCCCCCCCCCCC
- phosphate (MNXM9; chebi:43474), HO4P, charge -2, SMILES [H]OP(=O)([O-])[O-]
- 1,2-dihexadecanoyl-sn-glycero-3-phospho-(1'-sn-glycerol-3'-phosphate) (MNXM734045; chebi:136773), C38H76O13P2, charge 0, SMILES CCCCCCCCCCCCCCCC(=O)OC[C@H](COP(=O)(O)OC[C@@H](O)COP(=O)(O)O)OC(=O)CCCCCCCCCCCCCCC
- H2O (WATER; mnx:WATER), H2O, charge 0, SMILES [H]O[H]
EC numbers: 3.1.3.27 (phosphatidylglycerophosphatase)

The same reaction in each source database:
- ModelSEED rxn36937 (phosphatidylglycerol phosphatase; PGP phosphatase; PGPPHOSPHA-RXN.c.metaexp.CPD-12821_CPD-8260; phosphatidylglycerol phosphate phosphatase; phosphatidylglycerophosphatase; phosphatidylglycerophosphate phosphohydrolase): H2O + 1,2-dipalmitoyl-phosphatidylglycerol-phosphate = Phosphate + 1,2-dihexadecanoyl-sn-glycero-3-phospho-(1'-sn-glycerol)
- ModelSEED rxn36940 (phosphatidylglycerol phosphatase; PGP phosphatase; PGPPHOSPHA-RXN.e.metaexp.CPD-12821_CPD-8260; phosphatidylglycerol phosphate phosphatase; phosphatidylglycerophosphatase; phosphatidylglycerophosphate phosphohydrolase): H2O + 1,2-dipalmitoyl-phosphatidylglycerol-phosphate = Phosphate + 1,2-dihexadecanoyl-sn-glycero-3-phospho-(1'-sn-glycerol)
- ModelSEED rxn36944 (phosphatidylglycerol phosphatase; PGP phosphatase; PGPPHOSPHA-RXN.m.metaexp.CPD-12821_CPD-8260; phosphatidylglycerol phosphate phosphatase; phosphatidylglycerophosphatase; phosphatidylglycerophosphate phosphohydrolase): H2O + 1,2-dipalmitoyl-phosphatidylglycerol-phosphate = Phosphate + 1,2-dihexadecanoyl-sn-glycero-3-phospho-(1'-sn-glycerol)
- ModelSEED rxn36948 (phosphatidylglycerol phosphatase; PGP phosphatase; PGPPHOSPHA-RXN.p.metaexp.CPD-12821_CPD-8260; phosphatidylglycerol phosphate phosphatase; phosphatidylglycerophosphatase; phosphatidylglycerophosphate phosphohydrolase): H2O + 1,2-dipalmitoyl-phosphatidylglycerol-phosphate = Phosphate + 1,2-dihexadecanoyl-sn-glycero-3-phospho-(1'-sn-glycerol)
